A human disease entry

[Genes]
* IREB2 (iron responsive element binding protein 2)

Name of this disease: Early-onset neurodegeneration with choreoathetoid movements and microcytic anemia
KEGG disease H02809
Category: Nervous system disease

Early-onset neurodegeneration with choreoathetoid movements and microcytic anemia (NDCAMA) is a novel progressive neurodegenerative syndrome. It has been reported that mutations in IREB2 cause this syndrome. IREB2 encodes the iron regulatory protein that plays an essential role in the regulation of iron metabolism.

[Classification]
* Human diseases in ICD-11 classification > 08 Diseases of the nervous system > Movement disorders > 8A01  Choreiform disorders

[Cross-references]
* ICD-11: 8A01.Y
* OMIM: 618451

[References]
* Cooper MS et al. IREB2-associated neurodegeneration. Brain 142:e40 (2019) doi:10.1093/brain/awz183
* Costain G et al. Absence of iron-responsive element-binding protein 2 causes a novel neurodegenerative syndrome. Brain 142:1195-1202 (2019) doi:10.1093/brain/awz072
* Maio N et al. Disruption of cellular iron homeostasis by IREB2 missense variants causes severe neurodevelopmental delay, dystonia and seizures. Brain Commun 4:fcac102 (2022) doi:10.1093/braincomms/fcac102
